Organism: Homo sapiens

Regulation collected from pathway and interaction resources:
1. FOXP3 (Forkhead box protein P3) regulates transcription of [this gene product] [HTRIdb; PMID 20554955]
2. Binding partners, no direction known: BLOC1S1 [HINT, HPRD, Lit-BM-17; PMID 15102850, 22203680, 33961781]; BLOC1S2 [HPRD, SPIKE; PMID 15102850, 17145710]; BLOC1S6 [HINT, HPRD, IntAct, Lit-BM-17, SPIKE; PMID 15102850, 22203680, 33961781, 17145710]; SNAPIN [HPRD, SPIKE; PMID 15102850, 17145710]

Intercellular roles and location: intracellular

Target: BLOC1S4
Identifier: Q9NUP1
Protein name: Biogenesis of lysosome-related organelles complex 1 subunit 4